Reaction: NADH (MNXM10) + 3-oxooctadecanoyl-CoA (MNXM1104572) + H(+) (MNXM1) = 3-hydroxyoctadecanoyl-CoA (MNXM1363898) + NAD(+) (MNXM8)
Mass and charge balanced.
Compounds:
- NADH (MNXM10; chebi:57945), C21H27N7O14P2, charge -2, SMILES NC(=O)C1=CN([C@@H]2O[C@H](COP(=O)([O-])OP(=O)([O-])OC[C@H]3O[C@@H](N4C=NC5=C4N=CN=C5N)[C@H](O)[C@@H]3O)[C@@H](O)[C@H]2O)C=CC1
- 3-oxooctadecanoyl-CoA (MNXM1104572; chebi:71407), C39H64N7O18P3S, charge -4, SMILES CCCCCCCCCCCCCCCC(=O)CC(=O)SCCNC(=O)CCNC(=O)[C@H](O)C(C)(C)COP(=O)([O-])OP(=O)([O-])OC[C@H]1O[C@@H](N2C=NC3=C2N=CN=C3N)[C@H](O)[C@@H]1OP(=O)([O-])[O-]
- H(+) (MNXM1; mnx:PROTON), H, charge 1, SMILES [H+]
- 3-hydroxyoctadecanoyl-CoA (MNXM1363898; chebi:71408), C39H66N7O18P3S, charge -4, SMILES CCCCCCCCCCCCCCCC(O)CC(=O)SCCNC(=O)CCNC(=O)[C@H](O)C(C)(C)COP(=O)([O-])OP(=O)([O-])OC[C@H]1O[C@@H](N2C=NC3=C2N=CN=C3N)[C@H](O)[C@@H]1OP(=O)([O-])[O-]
- NAD(+) (MNXM8; chebi:57540), C21H26N7O14P2, charge -1, SMILES NC(=O)C1=CC=C[N+]([C@@H]2O[C@H](COP(=O)([O-])OP(=O)([O-])OC[C@H]3O[C@@H](N4C=NC5=C4N=CN=C5N)[C@H](O)[C@@H]3O)[C@@H](O)[C@H]2O)=C1

The same reaction in each source database:
- BiGG: 3-Oxooctadecanoyl-CoA + H+ + Nicotinamide adenine dinucleotide - reduced = Nicotinamide adenine dinucleotide + 3-hydroxyoctadecanoyl-CoA(4-)
- BiGG: H+ + Nicotinamide adenine dinucleotide - reduced + 3-Oxooctadecanoyl-CoA = Nicotinamide adenine dinucleotide + 3-hydroxyoctadecanoyl-CoA(4-)
- Rhea: 3-hydroxyoctadecanoyl-CoA + NAD(+) = 3-oxooctadecanoyl-CoA + NADH + H(+)
- ModelSEED: NAD + 3-Hydroxystearoyl-CoA = NADH + H+ + 3-Oxostearoyl-CoA

Names: 3-Hydroxyacyl Coenzyme A Dehydrogenase; hydroxyacyl-coa dehydrogenase (c18:0); C18:0-3HYDROXYCOA-DEHYDROGENASE-RXN

Source identifiers: BiGG HMR_3076, BiGG HMR_3117, Rhea 35275, ModelSEED rxn12277
MetaNetX MNXR189478
